Text mining of the figure suggests these Homo sapiens genes: CREB3L2, PRKAR2B, PRKAR2A, CREB3L4, ATF1, PRKAR1B, PRKACB, CREB3, PRKAR1A, BRD2, ATF2, CREB1, PRKACG, CREB5, PRKACA, CLOCK, CREM, CREB3L1, CREB3L3

Caption: The role of the CREM feedback loop in transducing a rhythmic clock-directed signal into rhythmic hormone synthesis. Schematic representation of the regulatory pathway responsible for generating rhythmic melatonin synthesis. Nighttime adrenergic signals originating from the clock, activate PKA and thus phosphorylate CREB. During the day, dephosphorylation is achieved by phosphatase action. Thus clock-directed signals determine the equilibrium position. Phosphorylated CREB activates the P2 promoter of the CREM gene and thus induces the expression of ICER. ICER down regulates its own expression constituting the CREM feedback loop. The balance between the proportion of phosphorylated CREB (positive effect) and ICER protein levels (negative effect) determines the transcriptional activity of the NAT promoter. Thus the promoter cycles between activated and repressed states as a function of time. In this way, NAT mRNA oscillates between high nighttime and low basal daytime levels and determines the characteristic day–night oscillation of NAT activity (alternating black and white bars below the activity curve denote night and day, respectively). The conversion of serotonin to N-acetylserotonin catalyzed by NAT importantly constitutes the rate limiting step of melatonin synthesis. Therefore this oscillating transcriptional control mechanism ensures rhythmic melatonin synthesis.
Paper: Transcriptional control of circadian hormone synthesis via the  CREM feedback loop. Nicholas S. Foulkes, et al. Proc Natl Acad Sci U S A. 1996 Nov 26;93(24):14140-14145. PMC19507, F5
Pathway figure: The CREM feedback loop in transducing  a rhythmic clock-directed signal into rhythmic hormone synthesis
